RLR (RIG-like receptor) mediated induction of IFN alpha/beta

Organism: Gallus gallus
Source: Reactome R-GGA-1227887; GO: MDA-5 signaling pathway (GO:0039530)

In human, RIG-I-like receptor (RLR) family is crucial for triggering response to cytosolic viral RNA. RLR family is composed of retinoic acid-inducible gene 1 protein (RIG-I), melanoma differentiation-associated protein 5 (MDA5), and laboratory of genetics and physiology 2 (LGP2) [Yoneyama et al 2005].
RIG1, MDA5 and LGP2 are cytosolic multidomain proteins. They all contain a central DexD/H-box RNA helicase/adenosine triphosphatase (ATPase) domain that can bind viral RNA, and a C-terminal regulatory domain (RD) that prevents signaling in the absence of viral RNA. RIG-I and MDA5, but not LGP2, also encode two N-terminal caspase activation and recruitment domains (CARDs) that transmit the signal by binding to CARD domain of mitochondrial IFN-beta promoter stimulator protein (IPS-1; also known as MAVS, VISA or Cardif). This CARD-CARD interaction leads to production of IFN alpha/beta and pro inflammatory cytokines. LGP2 that lacks CARD motifs but binds viral RNA is believed to regulate RLR signaling, however the mechanism of the regulation remains unclear; LGP2 was reported to act as negative regulator [Yoneyama et al 2005; Komuro and Horvath 2006; Saito et al 2007], while other studies suggested that LGP2 may cooperate with RIG-1 and MDA5 in sensing certain viral RNA [Venkataraman et al 2007; Satoh et al 2010].
Primary chick embryo cells produced IFN-alpha in response to Newcastle disease virus (NDV) and produced both IFN-alpfa and IFN-beta in response to vaccinia virus or influenza A [Shwartz H et al 2004]. Those viruses have been reported to induce TLR3, RIG-1 and MDA5 signaling in mammals [Delaloye J et al 2009, Kato H et al 2006, Childs et al 2007]. Although RLR signaling is conserved among vertebrates[Sarkar D et al 2008; Zou J et al 2009 and Feng H et al 2011], analysis of chicken genome revealed only orthologs for mammalian MDA5 and LGP2, while RIG-1 gene was not identified [Sarkar D et al 2008; Zou J et al 2009; and Barber MR et al 2010].
PMID: 17475874, 17190814, 20308570, 17020950, 20080593, 19400936, 16116171, 21385615, 18971330

Parent pathway: Innate Immune System
Sub-pathways:
- TRAF6 mediated NF-kB activation
- TRAF mediated activation of IRF
- Caspase-8 and -10 mediated induction of NF-kB
- Negative Regulation of MDA5 signaling

Steps in order:

(1) dsRNA binds to MDA5
Inputs: IBV dsRNA intermediate form + 2 MDA5 : DAK
Outputs: viral dsRNA:MDA5 + 2 DAK
Compartment: cytosol
Poly(I)-poly(C) was reported to trigger MDA5 mediated IFN signaling in mammals (Kato H et al., 2006; Gitlin L et al., 2006). Poly(I)-poly(C)-induced IFN production was inhibited in the presence of paramyxovirus V proteins both in human and in chicken cells. In addition, paramyxovirus V proteins were demonstrated to target helicase domain of MDA5, but not RIG-1 (Childs et al., 2007, Childs et al., 2009). Furthermore, overexpression of chicken MDA5 has been shown to induce IFN promoter in chicken fibroblast cell line DF1, but not in human Vero cells. Similar to chicken MDA5, human MDA5 was unable to function in avian cells. Therefore, authors suggested that chicken MDA5 may function similar to its mammalian counterpart, but in a species-specific manner [Childs et al., 2007].
Chicken MDA5 shares 60% overall sequence identity with human MDA5. Detailed analysis of human and chicken MDA5 revealed considerable sequence divergence between N-terminal effector CARD domains (43% amino acid identity), while the C-terminal helicase domains showed a relatively high degree of conservation (67% amino acid identity with extended regions of over 80%) (Childs et al., 2007).
Where:
  MDA5 : DAK = complex of MDA5, DAK
  viral dsRNA:MDA5 = complex of 2 MDA5, IBV dsRNA intermediate form
PMID: 25378498, 16714379, 20308570, 19019954, 17049367, 17600090, 16625202
Next: step 2
Leads on, in another pathway, to: NLRC5 binds to CARD domain of Mda5 and prevents IPS1 binding (in Negative Regulation of MDA5 signaling)

(2) Activated MDA5 binds IPS-1
Inputs: viral dsRNA:MDA5 [cytosol] + 2 MAVS (RCJMB04_11a3) [mitochondrial outer membrane]
Outputs: dsRNA:MDA5:IPS1 [mitochondrial outer membrane]
Inhibited by: IPS1: NLRX1 [mitochondrial outer membrane] | viral dsRNA:MDA5:NLRC5 [cytosol]
Predicted chicken interferon beta promoter stimulator 1(IPS1) protein shows 27 and 31% amino acid sequence identity to its human and mouse orthologs respectively. Here we assume that chicken IPS1 behaves similar to its human counterpart upon viral stimulation.
In mammals, viral RNA binding to RLRs is believed to induce conformational changes, which unmask CARD regions of RIG-1 and MDA5. The CARDs of RLR interact with N- terminal CARD domain of mitochondria-bound adaptor protein - IPS-1, also known as VISA, MAVS or CARDIF [Yoneyama et al 2005, Saito et al 2007, Kawai et al 2005, Potter et al 2008].
Where:
  dsRNA:MDA5:IPS1 = complex of viral dsRNA:MDA5, 2 MAVS (RCJMB04_11a3)
  IPS1: NLRX1 = complex of NLRX1(1-1025), MAVS (RCJMB04_11a3)
  viral dsRNA:MDA5:NLRC5 = complex of 2 NLRC5 (NRLC5), 2 MDA5, IBV dsRNA intermediate form
PMID: 16127453, 17190814, 16153868, 18307765, 16116171
Leads on, in another pathway, to: IPS1 interacts with TRADD, RIP1 and FADD (in Caspase-8 and -10 mediated induction of NF-kB); TRAF6/or TRAF2 interacts with IPS-1 (in TRAF6 mediated NF-kB activation); TRAF3/or TRAF6 interacts with IPS-1 (in TRAF mediated activation of IRF)

Participating genes (sub-pathways included) (27): ATG12, CASP8, CHUK, DAK, ENSGALP00000012326, ENSGALP00000013506, ENSGALP00000021757, IRF3, ITCH, MAP3K1, MDA5, NFKB1, NFKBIA, NLRX1, NRLC5, RCJMB04_11a3, RCJMB04_26d6, RCJMB04_29g15, RCJMB04_32k8, RELA, RIP-1, TANK, TBK1, TRADD, TRAF2, TRAF3, TRAF6